Candidate Homo sapiens genes, from OCR of the figure and alias matching: C4A, C4B, C2, C3, C5, C9
Candidate Mus musculus genes, from OCR of the figure and alias matching: C4a, C4b, C2, C3, C9

Caption: The complement system is divided into three pathways: Classical, lectin, and alternative. The classical pathway is initiated by antigen-antibody complexes by C1qrs. The lectin pathway is initiated by mannose binding lectin (MBL) binding to sugar monomers (mannose) on pathogen surfaces. The alternative pathway is initiated by the spontaneous hydrolysis of C3 into active components. Through a series of enzymatic steps that produces the C3 convertase (C4b2b or C3bBb), each pathway converges to the cleavage of C3 into active components C3a and C3b. C3b then produces C5 convertases (C4b2b3b or C3bBb3b), which cleaves C5 into active components C5a, and C5b. Through the combination of C5b-C9 the membrane attack complex is formed and is able to produce pores in targeted cells or pathogens, resulting in lysis. Furthermore, anaphylatoxins (C3a and C5a) function as chemoattractants and recruit immune cells to sites of injury.
Paper: Neuroprotective versus Neuroinflammatory Roles of Complement: From Development to Disease. Marlene Kanmogne, et al. Trends Neurosci. ;44(2):97-109. PMC8610101, F1
Pathway figure: Complement Pathways
